Organism: Homo sapiens
Source: CORUM
Purification: x-ray crystallography
Reference: PMID 12646924

Subunits (2):
- UBA3 (ubiquitin like modifier activating enzyme 3): NEDD8-activating enzyme E1 catalytic subunit
- NAE1 (NEDD8 activating enzyme E1 subunit 1): NEDD8-activating enzyme E1 regulatory subunit

Complex: APPBP1-UBA3 complex
The APPBP1-UBA3 complex initiates NEDD8 conjugation by first catalyzing adenylation of the C terminus of NEDD8 and ultimately catalyzing transfer of NEDD8 to the downstream enzyme in the pathway, Ubc12 (PMID:16275315).
Functions: protein ubiquitination
